A KEGG ortholog group

## Reactions catalysed
* 3 Malonyl-CoA + 5 Methylmalonyl-CoA + 7 NADPH + 7 H+ <=> Protomycinolide IV + 8 CoA + 8 CO2 + 4 H2O + 7 NADP+ (R12660)

## Pathways
* Biosynthesis of 12-, 14- and 16-membered macrolides (map00522)
* Metabolic pathways (map01100)
* Biosynthesis of secondary metabolites (map01110)

## Modules
* Mycinamicin biosynthesis, malonyl-CoA + methylmalonyl-CoA => protomycinolide IV => mycinamicin II (M00934)

## Functional classification
* KEGG Orthology (KO) > Brite Hierarchies > Protein families: metabolism > Polyketide biosynthesis proteins
* Polyketide biosynthesis proteins > Polyketide synthase (PKS) > Modular type I PKS > cis-AT PKS > Protomycinolide IV synthase

The ortholog described above: protomycinolide IV synthase 1
KEGG ortholog K24528
Symbol: mycAI

## References
* Anzai Y et al. The targeted inactivation of polyketide synthase mycAV in the mycinamicin producer, Micromonospora griseorubida, and a complementation study. FEMS Microbiol Lett 238:315-20 (2004) doi:10.1016/j.femsle.2004.07.050
